Reaction: 20-oxo-5-O-beta-mycaminosyltylactone,reduced ferredoxin:oxygen oxidoreductase (23-hydroxylating)
KEGG reaction R10656

## Equation
20-Oxo-5-O-beta-mycaminosyltylactone + 2 Reduced ferredoxin + 2 H+ + Oxygen <=> 5-O-beta-D-Mycaminosyltylonolide + 2 Oxidized ferredoxin + H2O

## Compounds
H2O (C00001, H2O)
Oxygen (C00007, O2)
H+ (C00080, H)
Reduced ferredoxin (C00138)
Oxidized ferredoxin (C00139)
5-O-beta-D-Mycaminosyltylonolide (C12002, C31H51NO10)
20-Oxo-5-O-beta-mycaminosyltylactone (C20760, C31H51NO9)

## Substrate-product pairs
5-O-beta-D-Mycaminosyltylonolide / 20-Oxo-5-O-beta-mycaminosyltylactone (RC03228)

## Pathways
Biosynthesis of 12-, 14- and 16-membered macrolides (map00522)
Metabolic pathways (map01100)
Biosynthesis of secondary metabolites (map01110)

## Modules
Tylosin biosynthesis, methylmalonyl-CoA + malonyl-CoA => tylactone => tylosin (M00773)

## Enzymes
20-oxo-5-O-mycaminosyltylactone 23-monooxygenase (EC 1.14.15.34)

## Orthologs
20-oxo-5-O-mycaminosyltylactone 23-monooxygenase (tylHI, CYP105L1, K15991)

## Cross-references
RHEA: 24527
